Organism: Clostridium hiranonis DSM 13275
Source: RegPrecise 3
Regulator type: Transcription factor
Regulation mode: repressor
Size: 2 genes in 1 operons
Method: comparative genomics reconstruction; positions are relative to the first gene's start codon

Regulated operons:
Operon nrdD-nrdG
  Sites: ACACTATATATAGTGG at -64 (score 5.6); ATACTATATATAGTTG at -33 (score 5.3)
  nrdD (CLOHIR_00659): Ribonucleotide reductase of class III (anaerobic), large subunit (EC 1.17.4.2)
  nrdG (CLOHIR_00660): Ribonucleotide reductase of class III (anaerobic), activating protein (EC 1.97.1.4)

Regulon: NrdR regulon
Biological process: Deoxyribonucleotide biosynthesis
Effector: Deoxyribonucleotides
Regulator family: NrdR
Regulator locus tag: CLOHIR_01054
Regulog: NrdR - Clostridia-2
